MNXR176557: RXN-13014.c

Reaction: L-homomethionine (MNXM1371805) + O2 (MNXM735438) + NADPH (MNXM738702) = NADP(+) (MNXM5) + N-hydroxyhomomethionine (MNXM97578) + H2O (WATER)
Mass and charge balanced.
Compounds:
- L-homomethionine (MNXM1371805; chebi:50708), C6H13NO2S, charge 0, SMILES CSCCC[C@H](N)C(=O)O
- O2 (MNXM735438; chebi:15379), O2, charge 0, SMILES O=O
- NADPH (MNXM738702; chebi:57783), C21H26N7O17P3, charge -4, SMILES NC(=O)C1=CN([C@@H]2O[C@H](COP(=O)([O-])OP(=O)([O-])OC[C@H]3O[C@@H](N4C=NC5=C4N=CN=C5N)[C@H](OP(=O)([O-])[O-])[C@@H]3O)[C@@H](O)[C@H]2O)C=CC1
- NADP(+) (MNXM5; chebi:58349), C21H25N7O17P3, charge -3, SMILES NC(=O)C1=CC=C[N+]([C@@H]2O[C@H](COP(=O)([O-])OP(=O)([O-])OC[C@H]3O[C@@H](N4C=NC5=C4N=CN=C5N)[C@H](OP(=O)([O-])[O-])[C@@H]3O)[C@@H](O)[C@H]2O)=C1
- N-hydroxyhomomethionine (MNXM97578; metacycM:CPD-14043), C6H12NO3S, charge -1, SMILES CSCCC[C@H](NO)C(=O)[O-]
- H2O (WATER; mnx:WATER), H2O, charge 0, SMILES [H]O[H]
EC numbers: 1.14.13.-

The same reaction in each source database:
- ModelSEED rxn23316 (RXN-13014.c): NADPH + O2 + Homomethionine = H2O + NADP + N-hydroxyhomomethionine
